Ubtfl1 (MGI:MGI:3588290)
Organism: Mus musculus
Type: Gene Ontology causal activity model

Annotated activities:
- Ubtfl1 acts causally upstream of or within blastocyst growth [PMID 19915186]
- Ubtfl1 has no recorded molecular function [GO_REF:0000015]
- Ubtfl1 acts causally upstream of or within regulation of gene expression [PMID 19915186]
- Ubtfl1 acts causally upstream of or within embryo implantation [PMID 19915186]
Other statements:
- Ubtfl1 (located in cytoplasm) [PMID 19915186]
- Ubtfl1 (located in nucleus) [PMID 19915186]